Estriol
Bos taurus, Comparative Toxicogenomics Database, MeSH D004964

Interactions in context:
- [LPO protein co-treated with Hydrogen Peroxide] affects the oxidation of Estriol (PMID 16944280)
